tRNA pseudouridine38-40 synthase
KEGG ortholog K06173
Symbol: truA, PUS1
EC: 5.4.99.12

Diseases:
  Myopathy with lactic acidosis and sideroblastic anaemia (H00898)

Functional classification:
  KEGG Orthology (KO) > Brite Hierarchies > Protein families: genetic information processing > Transfer RNA biogenesis
  Enzymes > 5. Isomerases > 5.4  Intramolecular transferases > 5.4.99  Transferring other groups > 5.4.99.12  tRNA pseudouridine38-40 synthase
  Transfer RNA biogenesis > Eukaryotic type > tRNA modification factors > Psudouridine synthases
  Transfer RNA biogenesis > Prokaryotic type > tRNA modification factors > Psudouridine synthases

Genes in model organisms:
  Homo sapiens (human): PUS1
  Mus musculus (house mouse): Pus1
  Drosophila melanogaster (fruit fly): Pus1
  Caenorhabditis elegans (nematode): pus-1
  Saccharomyces cerevisiae (budding yeast): PUS1
  Arabidopsis thaliana (thale cress): AT1G09800, AT1G20370, AT1G76120, AT2G30320, AT3G06950
  Escherichia coli K-12 MG1655: truA
  Bacillus subtilis subsp. subtilis 168: truA
  Rattus norvegicus (rat): Pus1
  Danio rerio (zebrafish): pus1
  Schizosaccharomyces pombe (fission yeast): pus1, pus3, pus2
  Oryza sativa japonica (Japanese rice): 4330262, 4332779, 4351716, 9267107
  Mycobacterium tuberculosis H37Rv: truA
  Pseudomonas aeruginosa PAO1: truA
  Synechocystis sp. PCC 6803: truA

Cross-references:
  COG: COG0101
  GO: 0009982

References:
  Bykhovskaya Y et al. Missense mutation in pseudouridine synthase 1 (PUS1) causes mitochondrial myopathy and sideroblastic anemia (MLASA). Am J Hum Genet 74:1303-8 (2004) doi:10.1086/421530
  Hamma T and Ferre-D'Amare AR. Pseudouridine synthases. Chem Biol 13:1125-35 (2006) doi:10.1016/j.chembiol.2006.09.009
